IMP biosynthesis via de novo pathway in Yersinia enterocolitica serotype O:8 / biotype 1B (strain NCTC 13174 / 8081)

Class: Purine metabolism

Sub-pathway: 5-amino-1-(5-phospho-D-ribosyl)imidazole-4-carboxamide from 5-amino-1-(5-phospho-D-ribosyl)imidazole-4-carboxylate
Step 1 of 2: Phosphoribosylaminoimidazole-succinocarboxamide synthase, gene purC (YE1140), UniProt A1JL09, EC 6.3.2.6
  5-amino-1-(5-phospho-D-ribosyl)imidazole-4-carboxylate + L-aspartate + ATP = (2S)-2-[5-amino-1-(5-phospho-beta-D-ribosyl)imidazole-4-carboxamido]succinate + ADP + phosphate + 2 H(+) [RHEA:22628]
  Evidence for the pathway: by sequence model

Sub-pathway: 5-formamido-1-(5-phospho-D-ribosyl)imidazole-4-carboxamide from 5-amino-1-(5-phospho-D-ribosyl)imidazole-4-carboxamide (10-formyl THF route)
Step 1 of 1: Bifunctional purine biosynthesis protein PurH, gene purH (YE0303), UniProt A1JIJ7, EC 2.1.2.3, 3.5.4.10
  (6R)-10-formyltetrahydrofolate + 5-amino-1-(5-phospho-beta-D-ribosyl)imidazole-4-carboxamide = 5-formamido-1-(5-phospho-D-ribosyl)imidazole-4-carboxamide + (6S)-5,6,7,8-tetrahydrofolate [RHEA:22192]
  IMP + H2O = 5-formamido-1-(5-phospho-D-ribosyl)imidazole-4-carboxamide [RHEA:18445]
  Evidence for the pathway: by sequence model

Sub-pathway: IMP from 5-formamido-1-(5-phospho-D-ribosyl)imidazole-4-carboxamide
Step 1 of 1: Bifunctional purine biosynthesis protein PurH, gene purH (YE0303), UniProt A1JIJ7, EC 2.1.2.3, 3.5.4.10
  (6R)-10-formyltetrahydrofolate + 5-amino-1-(5-phospho-beta-D-ribosyl)imidazole-4-carboxamide = 5-formamido-1-(5-phospho-D-ribosyl)imidazole-4-carboxamide + (6S)-5,6,7,8-tetrahydrofolate [RHEA:22192]
  IMP + H2O = 5-formamido-1-(5-phospho-D-ribosyl)imidazole-4-carboxamide [RHEA:18445]
  Evidence for the pathway: by sequence model

Sub-pathway: N(2)-formyl-N(1)-(5-phospho-D-ribosyl)glycinamide from N(1)-(5-phospho-D-ribosyl)glycinamide (formate route)
Step 1 of 1: Formate-dependent phosphoribosylglycinamide formyltransferase, gene purT (YE1784), UniProt A1JLK9, EC 6.3.1.21
  N(1)-(5-phospho-beta-D-ribosyl)glycinamide + formate + ATP => N(2)-formyl-N(1)-(5-phospho-beta-D-ribosyl)glycinamide + ADP + phosphate + H(+) [RHEA:24829]
  Evidence for the pathway: by sequence model

Sub-pathway: 5-amino-1-(5-phospho-D-ribosyl)imidazole from N(2)-formyl-N(1)-(5-phospho-D-ribosyl)glycinamide
Step 2 of 2: Phosphoribosylformylglycinamidine cyclo-ligase, gene purM (YE1127), UniProt A1JKZ7, EC 6.3.3.1
  2-formamido-N(1)-(5-O-phospho-beta-D-ribosyl)acetamidine + ATP = 5-amino-1-(5-phospho-beta-D-ribosyl)imidazole + ADP + phosphate + H(+) [RHEA:23032]
  Location: Cytoplasm
  Evidence for the pathway: by sequence model
